Curated chemical-gene interactions, Comparative Toxicogenomics Database
Organism: Homo sapiens

The compound affects the activity of protein:
- CYP1A2 (PMID 21466844)

The compound results in decreased activity of protein:
- CYP2C9 (PMID 21466844)

Compound: trantinterol (MeSH C542064)
